NKX3-1 (NK3 homeobox 1)
Signalling relations curated in SPIKE. Organism: Homo sapiens.

Upstream: TAL1 activates (+) NKX3-1 by transcription regulation [Kusy 2010, PMID 20855495]
Upstream: AR activates (+) NKX3-1 by transcription regulation [Bieberich 1996, PMID 8943214]
Downstream: NKX3-1 inhibits (-) HDAC1 by physical interaction [Lei 2006, PMID 16697957]
Downstream: NKX3-1 inhibits (-) AR by transcription regulation [Song 2009, PMID 19597465]